ErbB proteins are type I transmembrane receptor tyrosine kinases
Neuregulin 1 in neural development, synaptic plasticity and schizophrenia. Lin Mei, et al. Nat Rev Neurosci. ;9(6):437-452. PMC2682371, F2

ErbB proteins are type I transmembrane receptor tyrosine kinases. Each has an extracellular region containing two extracellular cysteine-rich domains, a transmembrane domain, a short intracellular juxtamembrane region, a tyrosine kinase domain and a carboxy-terminal tail. In response to neuregulin 1 (NRG1) stimulation, ErbB proteins become dimerized to form homo- and heterodimers, such as ErbB2–ErbB3, ErbB4–ErbB4, ErbB2–ErbB4 and ErbB4–epidermal growth factor receptor (EGFR). ErbB2 does not bind to NRG1 (indicated by the black crosses) but has an active kinase domain; ErbB3 binds to NRG1 but has an impaired tyrosine kinase domain (indicated by the purple cross). Therefore, ErbB2 and ErbB3 need to form heterodimers with each other or with ErbB4 to be functional, whereas ErbB4 homodimers can bind to NRG1 and become activated. Activation of the tyrosine kinase domains leads to auto- and trans-phosphorylation of the intracellular domains, generating docking sites for the adaptor proteins Grb2 and Shc, which activate the Raf–MEK–ERK pathway, and for the p85 subunit of PI3K (indicated in the figure for the ErbB2–ErbB3 heterodimer), which activates the PI3K pathway and subsequently mTOR-dependent protein synthesis. NRG1 activates CDK5, which is also stimulated by neuronal activity. EGFR does not bind to NRG1. Its downstream pathways include ones that involve JNK, Src, Abl, and PKC in addition to ones that involve ERK and PI3K/Akt.

Text mining of the figure suggests these Homo sapiens genes: ERBB3, ERBB4, EGFR, SOST, AK1, SRC, MTOR, STAT3, MYC, FOS
